# TARBP1
Organism: Homo sapiens
Identifier: Q13395
Protein name: tRNA (guanosine(18)-2'-O)-methyltransferase TARBP1

Regulation collected from pathway and interaction resources:
- FOXP3 (Forkhead box protein P3) regulates transcription of TARBP1 [HTRIdb; PMID 20554955]

Intercellular roles and location: intracellular